Organism: Homo sapiens
Source: miRTarBase
Content: experimentally tested microRNA to target interactions; genes are those of the organism named

Weak evidence from HITS-CLIP, PMID 19536157 (50):
ACADL, AGO1, CLIC5, CYP20A1, CYP4F11, EDN2, EXO5, FAM216A, FAM229B, FPR1, GDF6, GRAMD1B, IFNAR2, IL1RAPL1, IL5, KPNA5, KRTAP19-1, LIF, LRATD1, MAPK1, MAPK14, MRO, MUC17, NEGR1, NLRP10,
NPTX2, NUDT16L1, NUDT5, PCDH17, PIAS2, PINX1, POLR2E, POU6F1, PPP6R1, RBM41, RDH13, RGS6, RNF217, SDR9C7, SMAD5, STMN4, STUM, TLR4, TMEM151A, TMPRSS5, TRAF2, TXNL1, USP3, VDR, WDPCP

Weak evidence from HITS-CLIP, PMID 23313552 (17):
- APOL1 (apolipoprotein L1)
- ATXN7L3B (ataxin 7 like 3B)
- CNDP1 (carnosine dipeptidase 1)
- EPDR1 (ependymin related 1)
- FAM151B (family with sequence similarity 151 member B)
- FAM153B (family with sequence similarity 153 member B)
- HNRNPA1 (heterogeneous nuclear ribonucleoprotein A1)
- HNRNPA1L2 (heterogeneous nuclear ribonucleoprotein A1 like 2)
- LAX1 (lymphocyte transmembrane adaptor 1)
- PRPF4 (pre-mRNA splicing tri-snRNP complex factor PRPF4)
- PTCHD3 (patched domain containing 3 (gene/pseudogene))
- RPP25 (ribonuclease P/MRP subunit p25)
- SCN2B (sodium voltage-gated channel beta subunit 2)
- SNAP29 (synaptosome associated protein 29)
- WFDC6 (WAP four-disulfide core domain 6)
- ZBTB8B (zinc finger and BTB domain containing 8B)
- ZNF578 (zinc finger protein 578)

Weak evidence from HITS-CLIP, PMID 23824327 (299):
A4GALT, ABL2, ACBD7, ACO1, ADK, AGMO, AGO3, AKIRIN1, ALDH5A1, ALDH7A1, ALDOA, ANAPC1, AP1S3, AP3M1, APTX, AREL1, ARFGEF3, ARK2C, ARL10, AS3MT, ASB16, ATP6AP1L, BACE2, BLTP3B, BRMS1L,
C3orf62, CACNG8, CALHM5, CAMK2N1, CAPN13, CAPZA2, CAV2, CCBE1, CCDC107, CDC42EP4, CDT1, CEACAM5, CENPBD1P, CEP135, CEP43, CEP76, CERS4, CFAP97D1, COL19A1, COMMD2, CORO2A, CPM, CRCP, CSNK1E, CXCR5,
CYCS, DCP1A, DDX51, DENND5B, DEPP1, DHTKD1, DPP9, DSN1, DSTYK, E2F2, EIF2B2, ELOC, EMX2, ENAH, EPHB1, F2, FAM110A, FAM227A, FAM241A, FAM43B, FAXC, FBXO47, FCHSD1, FIG4, FKBP14,
FKTN, FOXO3, FRMPD4, FZD2, G3BP2, GALM, GALNT6, GATC, GBP4, GDE1, GGPS1, GINS2, GJD3, GK5, GNB5, GNG12, GNL3L, GRK3, GRK4, GRM6, GSR, GTF2H2, GTF2H2C, GXYLT2, H2BC11,
HEYL, HINFP, HM13, HMGCS1, HPSE, HSPE1-MOB4, IFT38, IGLON5, IKZF3, IL17RA, IMP4, INO80, IPO11, KARS1, KCNH6, KCNJ11, KCNJ6, KCNMB1, KDSR, KIAA0408, KIAA1614, KIAA1958, KIF26B, KLHL27, KPNA6,
KREMEN1, LACTB, LATS1, LCTL, LEAP2, LETM2, LINC00598, LRG1, LRIF1, LRP10, LRRC27, LRRC58, LSAMP, LZTR1, MCM8, MECP2, MED28, MESD, METTL14, MGAT5, MIGA1, MIPOL1, MOB4, MPLKIP, MPPE1,
MRE11, MRM3, MRPS15, MTCL3, MYPN, NAGK, NAV1, NBPF3, NDUFB5, NDUFV3, NEK9, NFAM1, NFATC2IP, NME6, NMNAT1, NOL10, NQO2, NT5C2, NWD1, OCIAD2, OGFOD1, OGFOD3, OPTN, OR6A2, OTUB2,
OXSR1, PALLD, PALM2AKAP2, PANK1, PARD6G, PCCB, PCDHA6, PDCD4, PDE12, PDE4C, PEX26, PGBD4, PHF21B, PHLDA3, PIGO, PLEKHM3, PLEKHO1, PLPP3, PMEPA1, PNPLA3, POC1A, POFUT1, POLQ, POLR3D, POU3F1,
PRKX, PRPF38A, PRRG4, PSME3IP1, PTPRB, PURB, PXMP4, QTMAN, RAB27A, RAB3B, RAD51, RBM3, RBM43, RGS17, RILPL1, RNF157, RNF19B, RNF216, RPL37, RSBN1L, RSKR, RSL1D1, SAR1A, SEC23IP, SEMA4G,
SENP8, SEPTIN14, SHROOM4, SIGLEC9, SIK2, SIRAL2, SIX1, SLC1A5, SLC25A33, SLC25A37, SLC30A5, SLC31A1, SLC43A2, SLC4A4, SLC7A11, SLC7A14, SMAGP, SOX4, SP110, SPIC, SPIRE2, SSR1, STRIP2, SUGT1, SYAP1,
TAB1, TAS2R5, TBL2, TCEANC2, THAP1, TIMM10, TIMM29, TM4SF20, TMEM106B, TMEM220, TMEM231, TMEM78, TOP3A, TPCN2, TRAPPC2L, TRIM72, TTLL12, TTR, UNC5B, VEZT, VTA1, WASF2, WDR12, WNT2B, XTBD1,
ZDHHC15, ZFP30, ZMYM1, ZMYM6, ZNF106, ZNF283, ZNF329, ZNF347, ZNF487, ZNF518B, ZNF551, ZNF554, ZNF566, ZNF573, ZNF677, ZNF682, ZNF70, ZNF716, ZNF786, ZNF844, ZNF85, ZNF860, ZNF91, ZSCAN22

Weak evidence from HITS-CLIP, PMID 24906430 (5):
- DARS2 (aspartyl-tRNA synthetase 2, mitochondrial)
- LINC03040 (long independently transcribed non-coding RNA 3040)
- LINS1 (lines homolog 1)
- SYK (spleen associated tyrosine kinase)
- TNS1 (tensin 1)

Weak evidence from HITS-CLIP, PMID 27418678 (3):
- FDFT1 (farnesyl-diphosphate farnesyltransferase 1)
- GJA9 (gap junction protein alpha 9)
- MTG2 (mitochondrial ribosome associated GTPase 2)

Weak evidence from HITS-CLIP, PMID 28735896 (1):
AFF2

Weak evidence from PAR-CLIP, HITS-CLIP, PMID 21572407 (1):
- KDELR1 (KDEL endoplasmic reticulum protein retention receptor 1)

Weak evidence from PAR-CLIP, PMID 20371350 (7):
- AFF1 (ALF transcription elongation factor 1)
- ANKRD52 (ankyrin repeat domain 52)
- GAN (gigaxonin)
- PTMA (prothymosin alpha)
- PXDN (peroxidasin)
- ZNF468 (zinc finger protein 468)
- ZNF525 (zinc finger protein 525)

Weak evidence from PAR-CLIP, PMID 21572407 (5):
CELF1, LIMS1, NDUFS1, PPP1CC, ZNF202

Weak evidence from PAR-CLIP, PMID 22012620 (7):
C3orf52, CMTM6, GPR26, MTARC1, PRLR, TGOLN2, ZNF675

Weak evidence from PAR-CLIP, PMID 22100165 (1):
- TBC1D19 (TBC1 domain family member 19)

Weak evidence from PAR-CLIP, PMID 23446348 (1):
- LAMP2 (lysosome associated membrane protein 2)

Weak evidence from PAR-CLIP, PMID 23592263 (11):
- UQCR11 (ubiquinol-cytochrome c reductase, complex III subunit XI)
- KCTD20 (potassium channel tetramerization domain containing 20)
- ZNF556 (zinc finger protein 556)
- DNAH17 (dynein axonemal heavy chain 17)
- CTNS (cystinosin, lysosomal cystine transporter)
- CES2 (carboxylesterase 2)
- TM4SF5 (transmembrane 4 L six family member 5)
- CMKLR1 (chemerin chemokine-like receptor 1)
- FEM1A (fem-1 homolog A)
- SLC26A2 (solute carrier family 26 member 2)
- YY1 (YY1 transcription factor)

Weak evidence from PAR-CLIP, PMID 24398324 (1):
- EBAG9 (estrogen receptor binding site associated antigen 9)

Weak evidence from PAR-CLIP, PMID 26701625 (4):
TMX2 C2CD4C FOXK1 FZR1

Weak evidence from PAR-CLIP, PMID 27292025 (78):
TIGAR, KIF3A, RFC2, SAMHD1, GPN2, CNNM1, ZNF623, NUP42, CENPI, TMEM154, MRNIP, IL17RD, GTPBP10, RABGAP1L, EID2B, SLC28A2, AOPEP, ZFP14, CDC14B, KLHL36, ANKRD62, PCNX2, ERCC6L2, TARS2, MSRB2,
BAIAP2L1, KNSTRN, PPM1K, GOLGA2, TIGD2, TPMT, LINC01560, AGTPBP1, TIPE1, C11orf98, NOP53, GPN1, ECHDC3, IFT22, WIPF2, MINDY1, GMEB1, AGO4, ETFDH, LMAN2L, FCAR, CLPB, STPG1, TOR1AIP1, CLNK,
SLC25A15, GTF3C6, ABCG8, SPIB, RABL3, MARVELD3, GPBP1, BMPR1A, GJC1, CFAP68, MED29, TLR10, TXK, ITGA2, NCOA7, SEC22A, DNASE2, THAP6, METTL2B, SDHAF1, SPPL2A, CKS1B, SGO1, ZBTB3, RRP36,
UGGT2, PROSER2, CLDN16

microRNA: hsa-miR-4279
